Target: DDX20
Organism: Homo sapiens
Identifier: Q9UHI6
Protein name: Probable ATP-dependent RNA helicase DDX20

Regulation collected from pathway and interaction resources:
1. ETV3 (ETS translocation variant 3) activates DDX20 [Cui2007, HPRD, Wang; PMID 12007404]
2. PPM1G (Protein phosphatase 1G) acts on DDX20 [DEPOD; PMID 17984321]
3. Signalling regulators without a cited paper, each activates DDX20: AAAS, CLNS1A, NUP153, NUP155, NUP188, NUP205, NUP210, NUP214, NUP35, NUP42, NUP43, NUP50, NUP85, NUP88, NUP93, NUP98, POM121, PRMT5, RAE1, RANBP2, SEH1L, TPR, WDR77 [Wang]; ILK [PhosphoNetworks, Wang]
4. ETV3 (ETS translocation variant 3) represses transcription of DDX20 [SIGNOR; PMID 22028472]
5. Binding partners, no direction known: AGO2 [HINT, HPRD, SPIKE; PMID 11914277, 17932509, 14970384, 16189514]; CRYAB [BioGRID, Lit-BM-17; PMID 24023879, 26186194]; GEMIN2 [HINT, HPRD, SPIKE, Wang; PMID 10601333, 11714716, 33961781, 17145710]; GEMIN4 [HINT, HPRD, HuRI, IntAct, SPIKE; PMID 10725331, 11714716, 23752268, 33961781, 32296183, 17145710]; GEMIN5 [HINT, HPRD, SPIKE, Wang; PMID 11714716, 26496610, 33961781, 17145710]; GEMIN7 [HINT, Wang; PMID 26496610, 33961781]; MET [Cui2007, Wang]; PRRC2A [HPRD, SPIKE; PMID 14667819, 16713569]; SCAF11 [HPRD, SPIKE; PMID 10601333, 17145710]; SMN1 [HINT, HPRD, IntAct, SPIKE, Wang; PMID 10601333, 11714716, 19928837, 21072240, 23752268, 35271311, 10942426, 32814053, 17145710]; SNRPB [HINT, HPRD; PMID 10601333, 33961781, 35271311]; SNRPD1 [HPRD, SPIKE; PMID 10601333, 16189514]; SNRPD2 [HINT, HPRD, SPIKE; PMID 10601333, 35271311, 16189514]; SNRPE [HINT, HPRD, SPIKE; PMID 10601333, 33961781, 16189514]; SNRPF [HINT, HPRD; PMID 10601333, 33961781, 35271311]; SNRPG [HINT, HPRD, SPIKE; PMID 10601333, 33961781, 16189514]; ZEB2 [HPRD, SPIKE; PMID 10601333, 17145710]

Intercellular roles and location: intracellular